Reaction: L-Isoleucine + 4-Methylthio-2-oxobutanoate <-> Methionine + (S)-3-Methyl-2-oxopentanoate (SABIO-RK)

Bacillus anthracis: branched-chain-amino-acid transaminase (EC 2.6.1.42), ilvE1 (Q81JD6). Source: Methionine regeneration and aminotransferases in Bacillus subtilis, Bacillus cereus, and Bacillus anthracis (PMID 12670965).
  L-Isoleucine + 4-Methylthio-2-oxobutanoate => (S)-3-Methyl-2-oxopentanoate + Methionine; cofactor Pyridoxal phosphate; recombinant; pH 7.4, 37 °C; concentration(4-Methylthio-2-oxobutanoate) 0.01 M, concentration(Pyridoxal phosphate) 5e-05 M, Vmax 7.5e-06 ± 8.333e-07 mol s^-1 g^-1, concentration(L-Isoleucine) 0.0001 to 0.01 M, Km(L-Isoleucine) 0.00166 ± 0.00052 M
Bacillus cereus: branched-chain-amino-acid transaminase (EC 2.6.1.42), ilvE (Q84CY6). Source: Methionine regeneration and aminotransferases in Bacillus subtilis, Bacillus cereus, and Bacillus anthracis (PMID 12670965).
  L-Isoleucine + 4-Methylthio-2-oxobutanoate => Methionine + (S)-3-Methyl-2-oxopentanoate; cofactor Pyridoxal phosphate; recombinant; pH 7.4, 37 °C; Vmax 1.933e-05 ± 2.5e-06 mol s^-1 g^-1, concentration(L-Isoleucine) 0.0001 to 0.01 M, Km(L-Isoleucine) 0.00137 ± 0.00057 M, concentration(4-Methylthio-2-oxobutanoate) 0.01 M, concentration(Pyridoxal phosphate) 5e-05 M
Bacillus subtilis: branched-chain-amino-acid transaminase (EC 2.6.1.42), ilvE (O31461). Source: Methionine regeneration and aminotransferases in Bacillus subtilis, Bacillus cereus, and Bacillus anthracis (PMID 12670965).
  L-Isoleucine + 4-Methylthio-2-oxobutanoate => (S)-3-Methyl-2-oxopentanoate + Methionine; cofactor Pyridoxal phosphate; recombinant; pH 7.4, 37 °C; concentration(L-Isoleucine) 0.0001 to 0.01 M, concentration(Pyridoxal phosphate) 5e-05 M, concentration(4-Methylthio-2-oxobutanoate) 0.01 M, Km(L-Isoleucine) 0.00236 ± 0.00059 M, Vmax 3.067e-05 ± 2e-06 mol s^-1 g^-1
Bacillus subtilis: branched-chain-amino-acid transaminase (EC 2.6.1.42), ilvK (P39576). Source: Methionine regeneration and aminotransferases in Bacillus subtilis, Bacillus cereus, and Bacillus anthracis (PMID 12670965).
  4-Methylthio-2-oxobutanoate + L-Isoleucine => (S)-3-Methyl-2-oxopentanoate + Methionine; cofactor Pyridoxal phosphate; recombinant; pH 7.4, 37 °C; Km(L-Isoleucine) 0.00211 ± 0.00094 M, concentration(4-Methylthio-2-oxobutanoate) 0.01 M, Vmax 3.333e-07 ± 0 mol s^-1 g^-1, concentration(Pyridoxal phosphate) 5e-05 M, concentration(L-Isoleucine) 0.0001 to 0.01 M